A pathway in Caenorhabditis elegans.

Steps of the pathway (the order is not curated; it follows the arrows of the diagram):
1. EGL-30 -> EGL-8
2. DAF-2 -> (AKT-1, AKT-2, SGK-1) (dashed line)
3. PIP2 -> DAG (dashed line)
4. DAG -> TPA-1
5. TPA-1 -> TIR-1 (dashed line)
6. TPA-1 -> DFK-2 protein kinase D
7. TIR-1 -> p38 MAPK module
8. DAG -> PA (dashed line)
9. GOA-1 -> DGK-1
10. SGK-1 -| DAF-16
11. DAF-16 => DAF-16 [nucleus]
12. p38 MAPK module (NSY-1, SEK-1, PMK-1) -> ATF-7 [nucleus]
13. NSY-1 -> SEK-1
14. SEK-1 -> PMK-1

Also drawn, without a connecting line: FSHR-1; INS-7; ELT-2 [nucleus]; ETS-4 [nucleus]; LYS-2 [nucleus]; LYS-7 [nucleus]; C07G3.2 (irg-1) [nucleus]

Gene products (25): tir-1, tpa-1, daf-2, nsy-1, egl-30, ins-7, fshr-1, egl-8, goa-1, dgk-1, akt-1, akt-2, sgk-1, daf-16, ets-4, elt-2, atf-7, lys-7, spp-1, sysm-1, lys-2, zip-2, irg-1, sek-1, pmk-1

Pathway name: Regulation of immune response in the intestine
Caenorhabditis elegans pathway, WikiPathways WP2234
Classified as: signaling pathway in the innate immune response; innate immune response pathway

Cell- and non-cell-autonomous regulation of immune responses in the intestine. The IIS pathway (blue letters and arrows) is regulated primarily by the insulin peptide released from the neurones. In the intestine, activity of IIS determines the subcellular localization of DAF-16. Whether ELT-2 and ETS-4 cooperate with DAF-16 to regulate gene transcription remains to be determined. A separate G-protein signalling pathway modulates the activity of the p38 MAPK (black letters and arrows) module through a series of enzymes that include phospholipases, which determines the level of diacylglycerol (DAG), and protein kinase C (TPA-1) and protein kinase D (DFK-2). ATF-7 is the transcription factor that mediates p38 MAPK signalling but how it is co-ordinated with other transcription to orchestrated immune gene expression remains unclear. ZIP-2 appears to regulate immunity independently of p38 MAPK signalling. With the exception of FSHR-1, which functions in parallel to p38 MAPK signalling, the G-protein-coupled receptors that engage Goa and Gqa signalling to affect immune function are currently unknown.

Diagram labels: intestine; neuron
References:
- Tan MW et al. (2011) Genetic and molecular analysis of nematode-microbe interactions. Cell Microbiol. PMID 21276170